A mathematical model

Component geometry
  values: kf5 = 100 second order rate constant, kb5 = 0.1 first order rate constant, kf23 = 100 second order rate constant, kb23 = 2 first order rate constant, kf14 = 0.00673 first order rate constant, k14 = 0.00807 um, kf29 = 507000 second order rate constant, kb29 = 234 first order rate constant
Component PI3K
  values: kf1 = 1.2 second order rate constant, kb1 = 0.00076 first order rate constant, kf2 = 10 second order rate constant, kb2 = 0.1 first order rate constant, kf3 = 1 first order rate constant, kb3 = 0.01 first order rate constant, kf34 = 0.001 first order rate constant, kb34 = 0 first order rate constant, V4 = 0.0625 flux, k4 = 0.05 um, kf6 = 20 first order rate constant, kb6 = 5 first order rate constant, kf7 = 60000 second order rate constant, kb7 = 546 first order rate constant, kf8 = 2040 first order rate constant, kb8 = 1.57e+07 second order rate constant, kf9 = 40.8 first order rate constant, kb9 = 0 second order rate constant, V10 = 1.54e-05 flux, k10 = 0.34 um, kf24 = 9.85 first order rate constant, kb24 = 0.0985 first order rate constant, kf25 = 45.8 first order rate constant, kb25 = 47 second order rate constant, V26 = 2.62 flux, k26 = 3.68 um, R = 0 um, PI3K = 0 um, HRG = 0 um, R_HRG = 0 um, R_HRG2 = 0 um, Internalisation = 0 um, RP = 0 um, R_Shc = 0 um, R_ShP = 0 um, ShP = 0 um, R_ShGS = 0 um, ShGS = 0 um, GS = 0 um, R_PI3K = 0 um, R_PI3Kstar = 0 um, PI3Kstar = 0 um, two = 1
  d(R)/dt = (-kf1) * R * HRG + kb1 * R_HRG
  d(HRG)/dt = (-kf1) * R * HRG + kb1 * R_HRG
  d(R_HRG)/dt = kf1 * R * HRG - kb1 * R_HRG - two * (kf2 * R_HRG * R_HRG - kb2 * R_HRG2)
  d(R_HRG2)/dt = kf2 * R_HRG * R_HRG - kb2 * R_HRG2 - (kf3 * R_HRG2 - kb3 * RP) + V4 * RP / (k4 + RP)
  d(RP)/dt = kf3 * R_HRG2 - kb3 * RP - V4 * RP / (k4 + RP) - (kf5 * RP * Shc - kb5 * R_Shc) + kf8 * R_ShGS - kb8 * ShGS * RP - (kf23 * RP * PI3K - kb23 * R_PI3K) + kf25 * R_PI3Kstar - kb25 * RP * PI3Kstar - (kf34 * RP - kb34 * Internalisation)
  d(Internalisation)/dt = kf34 * RP - kb34 * Internalisation
  d(R_Shc)/dt = kf5 * RP * Shc - kb5 * R_Shc - (kf6 * R_Shc - kb6 * R_ShP)
  d(Shc)/dt = -J26 - (kf5 * RP * Shc - kb5 * R_Shc) + V10 * ShP / (k10 + ShP)
  d(R_ShP)/dt = kf6 * R_Shc - kb6 * R_ShP - (kf7 * R_ShP * GS - kb7 * R_ShGS)
  d(GS)/dt = -J25 - J27 - (kf7 * R_ShP * GS - kb7 * R_ShGS) + kf9 * ShGS - kb9 * GS * ShP
  d(ShP)/dt = kf9 * ShGS - kb9 * GS * ShP - V10 * ShP / (k10 + ShP)
  d(R_ShGS)/dt = kf7 * R_ShP * GS - kb7 * R_ShGS - (kf8 * R_ShGS - kb8 * ShGS * RP)
  d(ShGS)/dt = kf8 * R_ShGS - kb8 * ShGS * RP - (kf9 * ShGS - kb9 * GS * ShP)
  d(R_PI3K)/dt = kf23 * RP * PI3K - kb23 * R_PI3K - (kf24 * R_PI3K - kb24 * R_PI3Kstar)
  d(PI3K)/dt = -(kf23 * RP * PI3K - kb23 * R_PI3K) + V26 * PI3Kstar / (k26 + PI3Kstar)
  d(R_PI3Kstar)/dt = kf24 * R_PI3K - kb24 * R_PI3Kstar - (kf25 * R_PI3Kstar - kb25 * RP * PI3Kstar)
  d(PI3Kstar)/dt = kf25 * R_PI3Kstar - kb25 * RP * PI3Kstar - V26 * PI3Kstar / (k26 + PI3Kstar)
  RP_normalised = 2.5125 * (R_PI3K + R_PI3Kstar + R_Shc + R_ShGS + R_ShP + RP)
Component RasGDPtoRasGTP
  values: RasGTP = 0 um, kf11 = 0.222 first order rate constant, k11 = 0.000181 um, V12 = 0.000289 flux, k12 = 5.71e-05 um, RasGDP = 0 um
  d(RasGDP)/dt = (-kf11) * ShGS * RasGDP / (k11 + RasGDP) + V12 * RasGTP / (k12 + RasGTP)
  d(RasGTP)/dt = kf11 * ShGS * RasGDP / (k11 + RasGDP) - V12 * RasGTP / (k12 + RasGTP)
Component RAF
  values: RAF_star = 0 um, kf13 = 1.53 first order rate constant, k13 = 0.0117 um, E = 0 um, RAF = 0 um
  d(RAF)/dt = kf14 * (Akt_PIPP + E) * RAF_star / (k14 + RAF_star) - kf13 * RasGTP * RAF / (k13 + RAF)
  d(RAF_star)/dt = (-kf14) * (Akt_PIPP + E) * RAF_star / (k14 + RAF_star) + kf13 * RasGTP * RAF / (k13 + RAF)
Component Akt
  values: Akt_PIPP = 0 um, kf27 = 16.9 first order rate constant, k27 = 0.0391 um, V28 = 17 flux, k28 = 0.00902 um, V30 = 20 flux, k30 = 80 um, kf31 = 0.107 first order rate constant, k31a = 0.00435 um, V32 = 20 flux, k32 = 80 um, kf33 = 0.211 first order rate constant, k33a = 0.012 um, k16a = 2.2 um, k18a = 0.06 um, P = 0 um, PIP3 = 0 um, Akt = 0 um, Akt_PIP3 = 0 um, Akt_PIP = 0 um, PP2A = 0 um, one = 1
  d(P)/dt = V28 * PIP3 / (k28 + PIP3) - kf27 * PI3Kstar * P / (k27 + P)
  d(PIP3)/dt = (-V28) * PIP3 / (k28 + PIP3) + kf27 * PI3Kstar * P / (k27 + P) - (kf29 * PIP3 * Akt - kb29 * Akt_PIP3)
  d(Akt)/dt = -(kf29 * PIP3 * Akt - kb29 * Akt_PIP3)
  d(Akt_PIP3)/dt = kf29 * PIP3 * Akt - kb29 * Akt_PIP3 - V30 * Akt_PIP3 / (k30 * (one + Akt_PIP / k32) + Akt_PIP3) + kf31 * PP2A * Akt_PIP / (k31a * (one + MEKP / k16a + MEKPP / k18a + Akt_PIPP / k33a) + Akt_PIP)
  d(Akt_PIP)/dt = V30 * Akt_PIP3 / (k30 * (one + Akt_PIP / k32) + Akt_PIP3) - kf31 * PP2A * Akt_PIP / (k31a * (one + MEKP / k16a + MEKPP / k18a + Akt_PIPP / k33a) + Akt_PIP) - V32 * Akt_PIP / (k32 * (one + Akt_PIP3 / k30) + Akt_PIP) + kf33 * PP2A * Akt_PIPP / (k33a * (one + MEKP / k16a + MEKPP / k18a + Akt_PIP / k31a) + Akt_PIPP)
  d(Akt_PIPP)/dt = V32 * Akt_PIP / (k32 * (one + Akt_PIP3 / k30) + Akt_PIP) - kf33 * PP2A * Akt_PIPP / (k33a * (one + MEKP / k16a + MEKPP / k18a + Akt_PIP / k31a) + Akt_PIPP)
  Akt_PIPP_normalised = 11.52 * Akt_PIPP
Component MEK
  values: MEKPP = 0 um, PP2Aa = 0 um, MEKP = 0 um, MEK = 0 um, kf15 = 3.5 first order rate constant, k15 = 0.317 um, kf16 = 0.058 first order rate constant, k16 = 2.2 um, kf17 = 2.9 first order rate constant, k17 = 0.317 um, kf18 = 0.058 first order rate constant, k18 = 0.06 um, k31 = 0.00435 um, k33 = 0.012 um, one_a = 1
  J_MEK = (-kf15) * RAF_star * MEK / (k15 * (one_a + MEKP / k17) + MEK) + kf16 * PP2Aa * MEKP / (k16 * (one_a + MEKPP / k18 + Akt_PIP / k31 + Akt_PIPP / k33) + MEKP)
  d(MEKP)/dt = kf15 * RAF_star * MEK / (k15 * (one_a + MEKP / k17) + MEK) - kf16 * PP2Aa * MEKP / (k16 * (one_a + MEKPP / k18 + Akt_PIP / k31 + Akt_PIPP / k33) + MEKP) - kf17 * RAF_star * MEKP / (k17 * (one_a + MEK / k15) + MEKP) + kf18 * PP2Aa * MEKPP / (k18 * (one_a + MEKP / k16 + Akt_PIP / k31 + Akt_PIPP / k33) + MEKPP)
  d(MEKPP)/dt = kf17 * RAF_star * MEKP / (k17 * (one_a + MEK / k15) + MEKP) - kf18 * PP2Aa * MEKPP / (k18 * (one_a + MEKP / k16 + Akt_PIP / k31 + Akt_PIPP / k33) + MEKPP) + J_MEKPP
  MEKPP_normalised = 0.84 * MEKPP
Component ERK
  values: MKP3 = 0 um, ERK = 0 um, ERKP = 0 um, ERKPP = 0 um, kf19 = 9.5 first order rate constant, k19 = 146 um, kf20 = 0.3 first order rate constant, k20 = 0.16 um, kf21 = 16 first order rate constant, k21 = 146 um, kf22 = 0.27 first order rate constant, k22 = 0.06 um, one_b = 1
  J_ERKPP = kf21 * MEKPP * ERKP / (k21 * (one_b + ERK / k19) + ERKP) - kf22 * MKP3 * ERKPP / (k22 * (one_b + ERKP / k20) + ERKPP)
  d(ERK)/dt = (-kf19) * MEKPP * ERK / (k19 * (one_b + ERKP / k21) + ERK) + kf20 * MKP3 * ERKP / (k20 * (one_b + ERKPP / k22) + ERKP)
  d(ERKP)/dt = kf19 * MEKPP * ERK / (k19 * (one_b + ERKP / k21) + ERK) - kf20 * MKP3 * ERKP / (k20 * (one_b + ERKPP / k22) + ERKP) - kf21 * MEKPP * ERKP / (k21 * (one_b + ERK / k19) + ERKP) + kf22 * MKP3 * ERKPP / (k22 * (one_b + ERKP / k20) + ERKPP)
  ERKPP_normalised = 0.099 * J_ERKPP

This is hatakeyama_model_2003 (CellML model, repository Nagentharao/FYP-Main-Model-Sars_Cov_2_NK).

Publication: PMID 12691603

Checked model in COR. Added a couple of initial values, corrected the unit definitions and also several units in several equations.
The model now runs in PCEnv to replicate the published results - we think! The only question mark is over how the variables are expressed - as nM in the model and then as %s in the figures. We're not sure why there's this difference.